Reaction: PMF (MNXM01) [side 1] + 2',3'-cyclophospho-AMP (MNXM2598) [side 1] = PMF (MNXM01) [side 2] + 2',3'-cyclophospho-AMP (MNXM2598) [side 2]
Mass and charge balanced. Transport between compartments.
Compounds:
- PMF (MNXM01; mnx:PMF), H, charge 1, SMILES [H+]
- 2',3'-cyclophospho-AMP (MNXM2598; chebi:60879), C10H11N5O6P, charge -1, SMILES NC1=NC=NC2=C1N=CN2[C@@H]1O[C@H](CO)[C@H]2OP(=O)([O-])O[C@H]21

The same reaction in each source database:
- ModelSEED: H+ [outside] + 2',3'-Cyclic AMP [outside] = H+ [inside] + 2',3'-Cyclic AMP [inside]

Names: 2',3'-Cyclic AMP transport in via proton symport

Source identifiers: ModelSEED rxn11400
MetaNetX MNXR136672
